A compound

[Properties]
- Formula: CH3Br
- Exact mass: 93.9418
- Mol weight: 94.94

[Classification]
- Pesticides > Pesticides > Fungicides > Others

The compound described above: Methyl bromide
KEGG compound C18447

[Cross-references]
- CAS: 74-83-9
- PubChem: 124489121
- ChEBI: 39275
- PDB-CCD: BMM[PDBj]
